An enzyme class
Reactions measured:
- ADP-D-glycero-D-manno-heptose <-> ADP-L-glycero-D-manno-heptose

EC 5.1.3.20, ADP-glyceromanno-heptose 6-epimerase (SABIO-RK enzyme)
Other names: ADP-L-glycero-D-manno-heptose 6-epimerase
Class: Isomerases > Racemases and epimerases > Acting on carbohydrates and derivatives